Pathway figure: Integrated signaling pathway and summary of events promoted by SARS‐CoV‐2 infection in human cells
Paper: SARS‐CoV‐2 and the possible connection to ERs, ACE2, and RAGE: Focus on susceptibility factors. Roberta Sessa Stilhano, et al. FASEB J. 2020 Sep 23 :10.1096/fj.202001394RR. PMC7537138, FIGURE 4
Text mining of the figure suggests these Homo sapiens genes: AGT, S100A1, S100A2, S100A5, S100A6, S100A7, S100A8, S100A11, S100A14, HRNR, S100A3, S100A4, S100A9, S100A10, S100A12, S100A13, TCHHL1, S100A16, S100A7A, AGER, GNA14, GNA11, GNA15, GNAQ, PLCB3, PLCB4, PLCG1, PLCB1, PLCE1, PLCD4, PLCD3, PLCB2, PLCD1, PLCG2, PLCZ1, ADCY2, ADCY3, ADCY5, ADCY6, ADCY8, ADCY9, ADCY10, ADCY4, ADCY1, ADCY7, DOCK11, GNAL, GNAS, PIK3CA, PIK3CG, PIK3R3, PIK3R4, PIK3CB, PIK3CD, PIK3R5, PIK3R6, SRC, PRKCA, PRKCE, PRKCG, PRKCH, PRKCQ, PRKCB, PRKCD, PRKCI, PRKCZ, PRKD3, AKT2, AKT3, AKT1, SHC1, SHC3, SHC4, SHC2, PTK2B, CAT, PRKACG, PRKAR1A, PRKAR2A, PRKAR2B, PRKACA, PRKACB, PRKAR1B, MAPK3, MAPK1, MAPK8, MAPK9, MAPK10, HRAS, KRAS, NRAS, ARAF, BRAF, RAF1, MAP2K1, MAP2K2, FOS, FOSB, FOSL2, JUN, JUNB, FOSL1, JUND, GPER1, ACE2

Caption: Integrated signaling pathway and summary of events promoted by SARS‐CoV‐2 infection in human cells. This scheme describes the cellular response to SARS‐CoV‐2 entry into the cell mediated by ACE2, which can be modulated by estrogen signaling via transcriptional pathway. Under a pro‐inflammatory response, RAGE can be stimulated by AGE, PAMP, S100A, or HMGB1, which activates NADPH and PLC (phospholipase C). NADPH elevates intracellular ROS levels, which may act in the PI3K‐AKT or AGT (angiotensin) pathway. The PLC activates the PKC, which activates the signaling pathways of ERK 1/2, JNK, and PI3K‐AKT. This results in activation of NF‐κB and ERK 1/2 that ends in AP1 and gene transcription. Regarding renin‐angiotensin signaling, AGT and AngA (angiotensin A) stimulate ATR1, leading to the activation of PI3K‐AKT signaling pathway, promoting eNOS release. In turn, ATR1 also activates the SRC (proto‐oncogene non‐receptor tyrosine kinase), which activates Shc‐Ras and finally MEK‐ERK 1/2, heading to gene transcription. The estrogen pathway can also interfere with the internalization of SARS‐CoV‐2, due to its modulation of ACE2 gene transcription via Raf‐MEK‐ERK 1/2 pathway, which can be mediated by nuclear membrane receptors or associated with G protein. Adapted from KEGG (Kyoto Encyclopedia of Genes and Genomes) and Xiang et al Therefore, according to literature data, here, we propose that estrogen receptors activation may participate in modulation of ACE2 levels and modulation of RAGE cell response, which in turn could reduce inflammation in COVID‐19
